# PCDHGB6
Organism: Homo sapiens
Identifier: Q9Y5F9
Protein name: Protocadherin gamma-B6

Regulation collected from pathway and interaction resources:
PCDHGB6 (Protocadherin gamma-B6) acts on PCDHGB6 [CellChatDB; PMID 32694982, 35253643]
IL4R (Interleukin-4 receptor subunit alpha) acts on PCDHGB6 [Cellinker; PMID 32589946]
PCDHA10 (Protocadherin alpha-10) activates PCDHGB6 [SIGNOR; PMID 16697637]
PCDHA2 (Protocadherin alpha-2) activates PCDHGB6 [SIGNOR; PMID 16697637]
AR (Androgen receptor) regulates transcription of PCDHGB6 [HTRIdb; PMID 20610535]

Intercellular roles and location: adhesion, cell adhesion, cell surface, cell surface ligand, extracellular, plasma membrane, plasma membrane transmembrane, receptor, transmembrane